Candidate Homo sapiens genes, from OCR of the figure and alias matching: IL1A, IL18, BCL2, PYCARD, NLRP1, NOD2, NOD1, TLR7, CASP5, TICAM2, IFIH1, NLRP3, TLR3, MAVS, CARD9, CARD6, TICAM1, TRAF3, MYD88, IRAK4, IRAK1, IKBKE, TBK1, CASP1, CASP8, MAP3K7, IKBKB, IRF3, IRF7, FOS, JUN, NFKB1, NFKBIA, IL1B, LYZ, BPIFA1, DEFB4A, IL6, TNF, IFNB1, IFNA1

Caption: Pathway 1: Insufficient activation of immune response in the middle ear epithelium cells in otitis media.
Paper: Diseases of the ear. Anastasia P. Nesterova, et al. Disease Pathways. 2020 :297-325. PMC7252250, F4
Pathway figure: Pathway 1: Insufficient activation of immune response in the middle ear epithelium cells in otitis media
